Caption: Biosynthetic pathway for tRNA s2U formation in E. coli (black arrows) and proposed pathway in B. subtilis (blue arrows). (Inset) Position of the tRNAGlu, tRNAGln, and tRNALys wobble uridine (U34) and structure of modified 2-thiouridine. The R group at position 5 of U34 can occur as H, CH2NH2, CH2NHCH3, CH2NHCH2CO2−, or CH2CO2CH3.
Paper: Abbreviated Pathway for Biosynthesis of 2-Thiouridine in Bacillus subtilis. Katherine A. Black, et al. J Bacteriol. 2015 Jun;197(11):1952-1962. PMC4420905, F1
Pathway figure: Biosynthetic pathway for tRNA s2U formation in E
